Adenosine Triphosphate (part 6 of 8)
Homo sapiens, Comparative Toxicogenomics Database, MeSH D000255

- [Rifampin affects ATP metabolic process] which results in decreased abundance of Adenosine Triphosphate, in Liver, Cell Line, Tumor (PMID 32535746)
- [Rosiglitazone affects ATP metabolic process] which affects the abundance of Adenosine Triphosphate, in Pluripotent Stem Cells, Myocytes, Cardiac (PMID 39971086)
- [Rotenone affects ATP metabolic process] which results in decreased abundance of Adenosine Triphosphate, in Hep G2 Cells (PMID 32949729)
- [Rotenone affects ATP metabolic process] which results in decreased abundance of Adenosine Triphosphate, in Induced Pluripotent Stem Cells (PMID 32949729)
- [Rotenone affects ATP metabolic process] which results in decreased abundance of Adenosine Triphosphate, in Neural Stem Cells (PMID 32949729)
- [Rotenone affects ATP metabolic process] which results in decreased abundance of Adenosine Triphosphate, in Neurons, Cell Line, Transformed, Intracellular Space (PMID 33512557)
- [Rotenone affects ATP metabolic process] which results in decreased abundance of Adenosine Triphosphate, in Hep G2 Cells, Cytoplasm (PMID 34642769)
- [Rotenone affects ATP metabolic process] which results in decreased abundance of Adenosine Triphosphate, in Hep G2 Cells, Mitochondria (PMID 34642769)
- [Rotenone affects ATP metabolic process] which results in decreased abundance of Adenosine Triphosphate, in Neurons, Cell Line, Tumor (PMID 37156403)
- [[Rotenone co-treated with chromium hexavalent ion] affects ATP metabolic process] which results in decreased abundance of Adenosine Triphosphate, in HeLa Cells (PMID 24732427)
- Rotenone inhibits the reaction [[sodium arsenite results in increased ATP metabolic process] which results in decreased abundance of Adenosine Triphosphate], in U937 Cells (PMID 28703385)
- [Rotenone results in increased ATP metabolic process] which results in decreased abundance of Adenosine Triphosphate, in Neural Stem Cells, Cell Line, Tumor (PMID 30141137)
- [sapanisertib results in increased ATP metabolic process] which results in decreased abundance of Adenosine Triphosphate, in Pancreas, Tumor Cells, Cultured (PMID 29384525)
- sarpogrelate inhibits the reaction [[Carbon Tetrachloride affects ATP metabolic process] which results in decreased abundance of Adenosine Triphosphate], in Liver, Cell Line, Intracellular Space (PMID 35202708)
- sarpogrelate promotes the reaction [Carbidopa inhibits the reaction [[Carbon Tetrachloride affects ATP metabolic process] which results in decreased abundance of Adenosine Triphosphate]], in Liver, Cell Line, Intracellular Space (PMID 35202708)
- [Sertraline affects ATP metabolic process] which results in decreased abundance of Adenosine Triphosphate, in Human Umbilical Vein Endothelial Cells (PMID 33124469)
- Silybin inhibits the reaction [[Acetaldehyde affects ATP metabolic process] which results in decreased abundance of Adenosine Triphosphate], in Hep G2 Cells (PMID 35158046)
- Silybin inhibits the reaction [[Acetaldehyde affects ATP metabolic process] which results in decreased abundance of Adenosine Triphosphate], in Liver, Cell Line, Tumor (PMID 35158046)
- Silybin inhibits the reaction [[Ethanol affects ATP metabolic process] which results in decreased abundance of Adenosine Triphosphate], in Hep G2 Cells (PMID 35158046)
- Silybin inhibits the reaction [[Ethanol affects ATP metabolic process] which results in decreased abundance of Adenosine Triphosphate], in Liver, Cell Line, Tumor (PMID 35158046)
- SIRT3 protein inhibits the reaction [[[Sodium Fluoride results in increased abundance of Fluorides] which affects ATP metabolic process] which results in decreased abundance of Adenosine Triphosphate], in Neurons, Cell Line, Tumor, Mitochondria (PMID 34780879)
- SIRT4 protein affects the reaction [[Butyric Acid affects ATP metabolic process] which results in decreased abundance of Adenosine Triphosphate], in HCT116 Cells (PMID 39241941)
- [sodium arsenite affects ATP metabolic process] which results in decreased abundance of Adenosine Triphosphate, in Hep G2 Cells (PMID 37894918)
- [[sodium arsenite results in increased abundance of Arsenic] which affects ATP metabolic process] which results in decreased abundance of Adenosine Triphosphate, in Hep G2 Cells, Intracellular Space (PMID 33497711)
- [sodium arsenite results in increased ATP metabolic process] which results in decreased abundance of Adenosine Triphosphate, in U937 Cells (PMID 28703385)
- [[Sodium Fluoride results in increased abundance of Fluorides] which affects ATP metabolic process] which results in decreased abundance of Adenosine Triphosphate, in Neurons, Cell Line, Tumor, Mitochondria (PMID 34780879)
- SR18292 inhibits the reaction [neohesperidin inhibits the reaction [[Palmitic Acid affects ATP metabolic process] which results in decreased abundance of Adenosine Triphosphate]], in Hep G2 Cells (PMID 32759940)
- SRT1720 inhibits the reaction [[Cisplatin affects ATP metabolic process] which results in decreased abundance of Adenosine Triphosphate], in Chondrocytes, Cell Line, Transformed, Mitochondria (PMID 37497868)
- [stattic affects ATP metabolic process] which results in decreased abundance of Adenosine Triphosphate, in Hepatic Stellate Cells, Cell Line (PMID 38936533)
- [Sterigmatocystin affects ATP metabolic process] which results in decreased abundance of Adenosine Triphosphate, in Neurons, Cell Line, Tumor, Intracellular Space (PMID 32553934)
- STUB1 protein affects the reaction [[1-Methyl-4-phenylpyridinium affects ATP metabolic process] which results in decreased abundance of Adenosine Triphosphate], in Neurons, Cell Line, Tumor (PMID 33472166)
- STUB1 protein inhibits the reaction [[1-Methyl-4-phenylpyridinium affects ATP metabolic process] which results in decreased abundance of Adenosine Triphosphate], in Neurons, Cell Line, Tumor (PMID 33472166)
- [Sulindac affects ATP metabolic process] which results in decreased abundance of Adenosine Triphosphate, in Liver, Cell Line, Tumor (PMID 32535746)
- [Sunitinib affects ATP metabolic process] which results in decreased abundance of Adenosine Triphosphate, in Pluripotent Stem Cells, Myocytes, Cardiac (PMID 39971086)
- [syringic acid analog results in increased ATP metabolic process] which results in decreased abundance of Adenosine Triphosphate, in MCF-7 Cells (PMID 34523043)
- [syringic acid analog results in increased ATP metabolic process] which results in decreased abundance of Adenosine Triphosphate, in HT29 Cells (PMID 34523043)
- [T-2 Toxin affects ATP metabolic process] which results in decreased abundance of Adenosine Triphosphate, in Neurons, Cell Line, Tumor (PMID 35842139)
- [tebuconazole affects ATP metabolic process] which results in decreased abundance of Adenosine Triphosphate, in Induced Pluripotent Stem Cells (PMID 32949729)
- [tebuconazole affects ATP metabolic process] which results in decreased abundance of Adenosine Triphosphate, in Neural Stem Cells (PMID 32949729)
- [teriflunomide affects ATP metabolic process] which results in decreased abundance of Adenosine Triphosphate, in Liver, Cell Line (PMID 33460737)
- TERT protein inhibits the reaction [[[Glucose co-treated with Palmitic Acid] affects ATP metabolic process] which results in decreased abundance of Adenosine Triphosphate], in Kidney Tubules, Proximal, Cell Line, Transformed (PMID 39265716)
- [Thalidomide affects ATP metabolic process] which results in decreased abundance of Adenosine Triphosphate, in Induced Pluripotent Stem Cells (PMID 32949729)
- [thifluzamide affects ATP metabolic process] which results in decreased abundance of Adenosine Triphosphate, in Neurons, Cell Line, Transformed, Intracellular Space (PMID 33512557)
- [titanium dioxide affects ATP metabolic process] which results in decreased abundance of Adenosine Triphosphate, in Hepatocytes, Cell Line, Tumor (PMID 30098274)
- [TNF protein affects ATP metabolic process] which results in decreased abundance of Adenosine Triphosphate, in A549 Cells (PMID 34255241)
- [[TNF protein co-treated with SM 164] results in increased ATP metabolic process] which results in decreased abundance of Adenosine Triphosphate, in HT29 Cells (PMID 34523043)
- [Tolcapone affects ATP metabolic process] which results in decreased abundance of Adenosine Triphosphate, in Pluripotent Stem Cells, Myocytes, Cardiac (PMID 39971086)
- [Tretinoin affects ATP metabolic process] which affects the abundance of Adenosine Triphosphate, in Bone Marrow Cells, Cell Line, Tumor (PMID 33167477)
- [Tretinoin affects ATP metabolic process] which affects the abundance of Adenosine Triphosphate, in Bone Marrow Cells, Cell Line, Tumor, Mitochondria (PMID 33167477)
- [tributyl phosphate affects ATP metabolic process] which results in decreased abundance of Adenosine Triphosphate, in Hep G2 Cells (PMID 30966736)
- [trifloxystrobin affects ATP metabolic process] which results in decreased abundance of Adenosine Triphosphate, in Neurons, Cell Line, Transformed, Intracellular Space (PMID 33512557)
- [trifloxystrobin affects ATP metabolic process] which results in decreased abundance of Adenosine Triphosphate, in Hep G2 Cells, Cytoplasm (PMID 34642769)
- [triphenyl phosphate affects ATP metabolic process] which results in decreased abundance of Adenosine Triphosphate, in Hep G2 Cells (PMID 30966736)
- [tris(1,3-dichloro-2-propyl)phosphate affects ATP metabolic process] which results in decreased abundance of Adenosine Triphosphate, in Hep G2 Cells (PMID 30966736)
- [tris(2,3-dibromopropyl)phosphate affects ATP metabolic process] which results in decreased abundance of Adenosine Triphosphate, in Hep G2 Cells (PMID 30966736)
- [tris(chloroethyl)phosphate affects ATP metabolic process] which results in decreased abundance of Adenosine Triphosphate, in Hep G2 Cells (PMID 30966736)
- [Troglitazone affects ATP metabolic process] which results in decreased abundance of Adenosine Triphosphate, in Liver, Cell Line, Tumor (PMID 32535746)
- Ubiquinone inhibits the reaction [[chromium hexavalent ion affects ATP metabolic process] which results in decreased abundance of Adenosine Triphosphate], in HeLa Cells (PMID 24732427)
- [Uridine co-treated with Orotic Acid] inhibits the reaction [[Leflunomide affects ATP metabolic process] which results in decreased abundance of Adenosine Triphosphate], in Liver, Cell Line (PMID 33460737)
- [Valinomycin affects ATP metabolic process] which results in decreased abundance of Adenosine Triphosphate, in Hep G2 Cells (PMID 32949729)
- [Valinomycin affects ATP metabolic process] which results in decreased abundance of Adenosine Triphosphate, in Induced Pluripotent Stem Cells (PMID 32949729)
- [Valinomycin affects ATP metabolic process] which results in decreased abundance of Adenosine Triphosphate, in Neural Stem Cells (PMID 32949729)
- [Valproic Acid affects ATP metabolic process] which results in decreased abundance of Adenosine Triphosphate, in Hep G2 Cells (PMID 32949729)
- [Valproic Acid affects ATP metabolic process] which results in decreased abundance of Adenosine Triphosphate, in Induced Pluripotent Stem Cells (PMID 32949729)
- [Valproic Acid affects ATP metabolic process] which results in decreased abundance of Adenosine Triphosphate, in Neural Stem Cells (PMID 32949729)
- [Vanadates results in increased ATP metabolic process] which affects the abundance of Adenosine Triphosphate, in Liver, Cell Line, Tumor (PMID 33164849)
- [Vanadates results in increased ATP metabolic process] which affects the abundance of Adenosine Triphosphate, in Liver, Cells, Cultured (PMID 33164849)
- [Vanadates results in increased ATP metabolic process] which results in decreased abundance of Adenosine Triphosphate, in Hep G2 Cells (PMID 33164849)
- [vanillin affects ATP metabolic process] which results in increased abundance of Adenosine Triphosphate, in Kidney Tubules, Proximal, Cell Line (PMID 38608998)
- [vidofludimus affects ATP metabolic process] which results in decreased abundance of Adenosine Triphosphate, in Liver, Cell Line (PMID 33460737)
- [WZ35 compound affects ATP metabolic process] which results in decreased abundance of Adenosine Triphosphate, in Stomach, Cell Line, Tumor (PMID 31958483)
- xestospongin C inhibits the reaction [[Homocysteine affects ATP metabolic process] which results in decreased abundance of Adenosine Triphosphate], in Human Umbilical Vein Endothelial Cells, Cell Line, Transformed, Intracellular Space (PMID 33751715)
- [Xylitol results in increased ATP metabolic process] which results in decreased abundance of Adenosine Triphosphate, in Skin, Cell Line, Tumor (PMID 32275922)
- 1-(6-((3-methoxyestra-1,3,5(10)-trien-17-yl)amino)hexyl)-1H-pyrrole-2,5-dione inhibits the reaction [Adenosine Triphosphate affects calcium ion homeostasis], in Brain, Cell Line, Tumor (PMID 27060209)
- 5-(3-bromophenyl)-1,3-dihydro-2H-benzofuro(3,2-e)-1,4-diazepin-2-one inhibits the reaction [[Adenosine Triphosphate results in increased activity of P2RX4 protein] which affects calcium ion homeostasis], in HEK293 Cells (PMID 27481062)
- Adenosine Triphosphate affects calcium ion homeostasis, in Brain, Cell Line, Tumor (PMID 27060209)
- [Adenosine Triphosphate results in increased activity of P2RX4 protein] which affects calcium ion homeostasis, in HEK293 Cells (PMID 27481062)
- ZINC67825876 inhibits the reaction [[Adenosine Triphosphate results in increased activity of P2RX4 protein] which affects calcium ion homeostasis], in HEK293 Cells (PMID 27481062)
- [1-(6-((3-methoxyestra-1,3,5(10)-trien-17-yl)amino)hexyl)-1H-pyrrole-2,5-dione co-treated with Adenosine Triphosphate] inhibits the reaction [Timolol results in increased calcium ion import], in Prostate, Cell Line, Tumor (PMID 30394170)
- 1-(6-((3-methoxyestra-1,3,5(10)-trien-17-yl)amino)hexyl)-1H-pyrrole-2,5-dione inhibits the reaction [Adenosine Triphosphate results in increased calcium-mediated signaling], in Thyroid Gland, Cell Line, Tumor (PMID 19448140)
- Adenosine Triphosphate results in increased calcium-mediated signaling, in U937 Cells (PMID 9511736)
- Adenosine Triphosphate results in increased calcium-mediated signaling, in Thyroid Gland, Cell Line, Tumor (PMID 19448140)
- Adenosine Triphosphate results in increased calcium-mediated signaling, in Thyroid Gland, Tumor Cells, Cultured (PMID 19448140)
- Ryanodine inhibits the reaction [Adenosine Triphosphate results in increased calcium-mediated signaling], in U937 Cells (PMID 9511736)
- [Ryanodine inhibits the reaction [Adenosine Triphosphate results in increased calcium-mediated signaling]] which results in decreased abundance of Calcium, in U937 Cells (PMID 9511736)
- Suramin inhibits the reaction [Adenosine Triphosphate results in increased calcium-mediated signaling], in Thyroid Gland, Cell Line, Tumor (PMID 19448140)
- Suramin inhibits the reaction [Adenosine Triphosphate results in increased calcium-mediated signaling], in Thyroid Gland, Tumor Cells, Cultured (PMID 19448140)
- [tert-Butylhydroperoxide co-treated with Adenosine Triphosphate] results in increased calcium-mediated signaling, in U937 Cells (PMID 9511736)
- Thapsigargin inhibits the reaction [Adenosine Triphosphate results in increased calcium-mediated signaling], in Thyroid Gland, Cell Line, Tumor (PMID 19448140)
- [cinnamaldehyde results in decreased canonical glycolysis] which results in decreased abundance of Adenosine Triphosphate, in Bronchi, Epithelial Cells, Cells, Cultured, Mitochondria (PMID 30604630)
- [Adenosine Triphosphate co-treated with lipopolysaccharide, Escherichia coli O111 B4] affects carbohydrate metabolic process, in THP-1 Cells (PMID 37001609)
- [[Adenosine Triphosphate co-treated with lipopolysaccharide, Escherichia coli O111 B4] affects carbohydrate metabolic process] which results in increased abundance of Galactose, in THP-1 Cells (PMID 37001609)
- [[Adenosine Triphosphate co-treated with lipopolysaccharide, Escherichia coli O111 B4] affects carbohydrate metabolic process] which results in increased abundance of Glucose-6-Phosphate, in THP-1 Cells (PMID 37001609)
- [Adenosine Triphosphate co-treated with lipopolysaccharide, Escherichia coli O111 B4 co-treated with hydroxysafflor yellow A] affects carbohydrate metabolic process, in THP-1 Cells (PMID 37001609)
- [[Adenosine Triphosphate co-treated with lipopolysaccharide, Escherichia coli O111 B4 co-treated with hydroxysafflor yellow A] affects carbohydrate metabolic process] which results in increased abundance of Galactose, in THP-1 Cells (PMID 37001609)
- [[Adenosine Triphosphate co-treated with lipopolysaccharide, Escherichia coli O111 B4 co-treated with hydroxysafflor yellow A] affects carbohydrate metabolic process] which results in increased abundance of Glucose-6-Phosphate, in THP-1 Cells (PMID 37001609)
- [Adenosine Triphosphate co-treated with lipopolysaccharide, Escherichia coli O111 B4] affects carboxylic acid metabolic process, in THP-1 Cells (PMID 37001609)
- [[Adenosine Triphosphate co-treated with lipopolysaccharide, Escherichia coli O111 B4] affects carboxylic acid metabolic process] which results in increased abundance of 3-Hydroxybutyric Acid, in THP-1 Cells (PMID 37001609)
- [[Adenosine Triphosphate co-treated with lipopolysaccharide, Escherichia coli O111 B4] affects carboxylic acid metabolic process] which results in increased abundance of alpha-keto-beta-methylvaleric acid, in THP-1 Cells (PMID 37001609)
- [[Adenosine Triphosphate co-treated with lipopolysaccharide, Escherichia coli O111 B4] affects carboxylic acid metabolic process] which results in increased abundance of alpha-ketoisocaproic acid, in THP-1 Cells (PMID 37001609)
- [[Adenosine Triphosphate co-treated with lipopolysaccharide, Escherichia coli O111 B4] affects carboxylic acid metabolic process] which results in increased abundance of malic acid, in THP-1 Cells (PMID 37001609)
- [[Adenosine Triphosphate co-treated with lipopolysaccharide, Escherichia coli O111 B4] affects carboxylic acid metabolic process] which results in increased abundance of Succinic Acid, in THP-1 Cells (PMID 37001609)
- [Adenosine Triphosphate co-treated with lipopolysaccharide, Escherichia coli O111 B4 co-treated with hydroxysafflor yellow A] affects carboxylic acid metabolic process, in THP-1 Cells (PMID 37001609)
- [[Adenosine Triphosphate co-treated with lipopolysaccharide, Escherichia coli O111 B4 co-treated with hydroxysafflor yellow A] affects carboxylic acid metabolic process] which results in increased abundance of 3-Hydroxybutyric Acid, in THP-1 Cells (PMID 37001609)
- [[Adenosine Triphosphate co-treated with lipopolysaccharide, Escherichia coli O111 B4 co-treated with hydroxysafflor yellow A] affects carboxylic acid metabolic process] which results in increased abundance of alpha-keto-beta-methylvaleric acid, in THP-1 Cells (PMID 37001609)
- [[Adenosine Triphosphate co-treated with lipopolysaccharide, Escherichia coli O111 B4 co-treated with hydroxysafflor yellow A] affects carboxylic acid metabolic process] which results in increased abundance of alpha-ketoisocaproic acid, in THP-1 Cells (PMID 37001609)
- [[Adenosine Triphosphate co-treated with lipopolysaccharide, Escherichia coli O111 B4 co-treated with hydroxysafflor yellow A] affects carboxylic acid metabolic process] which results in increased abundance of malic acid, in THP-1 Cells (PMID 37001609)
- [[Adenosine Triphosphate co-treated with lipopolysaccharide, Escherichia coli O111 B4 co-treated with hydroxysafflor yellow A] affects carboxylic acid metabolic process] which results in increased abundance of Succinic Acid, in THP-1 Cells (PMID 37001609)
- [Lipopolysaccharides co-treated with Adenosine Triphosphate] promotes the reaction [Nicotine results in increased cell chemotaxis], in A549 Cells (PMID 35131329)
- [Lipopolysaccharides co-treated with Adenosine Triphosphate] promotes the reaction [Nicotine results in increased cell chemotaxis], in Lung, Cell Line, Tumor (PMID 35131329)
- [Lipopolysaccharides co-treated with Adenosine Triphosphate] results in increased cell chemotaxis, in Lung, Cell Line, Tumor (PMID 35131329)
- [Lipopolysaccharides co-treated with Adenosine Triphosphate] results in increased cell chemotaxis, in A549 Cells (PMID 35131329)
- Nicotine promotes the reaction [[Lipopolysaccharides co-treated with Adenosine Triphosphate] results in increased cell chemotaxis], in Lung, Cell Line, Tumor (PMID 35131329)
- Nicotine promotes the reaction [[Lipopolysaccharides co-treated with Adenosine Triphosphate] results in increased cell chemotaxis], in A549 Cells (PMID 35131329)
- Adenosine Triphosphate affects cell death, in U937 Cells (PMID 10880836)
- Adenosine Triphosphate inhibits the reaction [Acetyl Coenzyme A results in increased cell death], in Neurons, Cell Line, Tumor (PMID 22906069)
- Adenosine Triphosphate inhibits the reaction [Rotenone results in increased cell death], in Neurons, Cell Line, Tumor (PMID 22906069)
- [Lipopolysaccharides co-treated with Adenosine Triphosphate] results in increased cell death, in Nasopharynx, Cell Line, Tumor (PMID 31993881)
- [P2RX7 protein results in increased susceptibility to Adenosine Triphosphate] which results in increased cell death, in HEK293 Cells (PMID 27481062)
- ZINC09315614 inhibits the reaction [[P2RX7 protein results in increased susceptibility to Adenosine Triphosphate] which results in increased cell death], in HEK293 Cells (PMID 27481062)
- ZINC58368839 inhibits the reaction [[P2RX7 protein results in increased susceptibility to Adenosine Triphosphate] which results in increased cell death], in HEK293 Cells (PMID 27481062)
- ZINC67825876 inhibits the reaction [[P2RX7 protein results in increased susceptibility to Adenosine Triphosphate] which results in increased cell death], in HEK293 Cells (PMID 27481062)
- Adenosine Triphosphate results in decreased cell population proliferation, in Thyroid Gland, Cell Line, Tumor (PMID 19448140)
- Suramin inhibits the reaction [Adenosine Triphosphate results in decreased cell population proliferation], in Thyroid Gland, Cell Line, Tumor (PMID 19448140)
- [1-(6-((3-methoxyestra-1,3,5(10)-trien-17-yl)amino)hexyl)-1H-pyrrole-2,5-dione co-treated with Adenosine Triphosphate] inhibits the reaction [Amitriptyline affects cellular calcium ion homeostasis], in Bone and Bones, Cell Line, Tumor (PMID 29233021)
- 1-(6-((3-methoxyestra-1,3,5(10)-trien-17-yl)amino)hexyl)-1H-pyrrole-2,5-dione inhibits the reaction [Adenosine Triphosphate affects cellular calcium ion homeostasis], in Bone and Bones, Cell Line, Tumor (PMID 29233021)
- 1-(6-((3-methoxyestra-1,3,5(10)-trien-17-yl)amino)hexyl)-1H-pyrrole-2,5-dione inhibits the reaction [[Adenosine Triphosphate affects cellular calcium ion homeostasis] which results in increased abundance of Calcium], in Kidney Tubules, Proximal, Cell Line, Transformed (PMID 33906515)
- 1-(6-((3-methoxyestra-1,3,5(10)-trien-17-yl)amino)hexyl)-1H-pyrrole-2,5-dione inhibits the reaction [[Adenosine Triphosphate affects cellular calcium ion homeostasis] which results in increased abundance of Calcium], in Bone and Bones, Cell Line, Tumor (PMID 32314600)
- 2',3'-O-(2,4,6-trinitrophenyl)adenosine 5'-triphosphate inhibits the reaction [Adenosine Triphosphate affects cellular calcium ion homeostasis], in Mesencephalon, Neural Stem Cells, Cell Line, Intracellular Space (PMID 33269408)
- 2-aminoethoxydiphenyl borate affects the reaction [Adenosine Triphosphate affects cellular calcium ion homeostasis], in HeLa Cells (PMID 34453993)
- 2-aminoethoxydiphenyl borate inhibits the reaction [Adenosine Triphosphate affects cellular calcium ion homeostasis], in U937 Cells (PMID 34453993)
- [3,4-dimethylphenol co-treated with 1-(6-((3-methoxyestra-1,3,5(10)-trien-17-yl)amino)hexyl)-1H-pyrrole-2,5-dione] inhibits the reaction [[Adenosine Triphosphate affects cellular calcium ion homeostasis] which results in increased abundance of Calcium], in Kidney Tubules, Proximal, Cell Line, Transformed (PMID 33906515)
- Adenosine Triphosphate affects cellular calcium ion homeostasis, in Mesencephalon, Neural Stem Cells, Cell Line, Intracellular Space (PMID 33269408)
- Adenosine Triphosphate affects cellular calcium ion homeostasis, in Bone and Bones, Cell Line, Tumor (PMID 29233021, 32314600)
- Adenosine Triphosphate affects cellular calcium ion homeostasis, in HeLa Cells (PMID 34453993)
- Adenosine Triphosphate affects cellular calcium ion homeostasis, in U937 Cells (PMID 34453993)
- Adenosine Triphosphate affects cellular calcium ion homeostasis, in Kidney Tubules, Proximal, Cell Line, Transformed (PMID 33906515)
- [Adenosine Triphosphate affects cellular calcium ion homeostasis] which results in increased abundance of Calcium, in Kidney Tubules, Proximal, Cell Line, Transformed (PMID 33906515)
- [Adenosine Triphosphate affects cellular calcium ion homeostasis] which results in increased abundance of Calcium, in Bone and Bones, Cell Line, Tumor (PMID 32314600)
- Ryanodine inhibits the reaction [Adenosine Triphosphate affects cellular calcium ion homeostasis], in U937 Cells (PMID 34453993)
- Suramin inhibits the reaction [Adenosine Triphosphate affects cellular calcium ion homeostasis], in Mesencephalon, Neural Stem Cells, Cell Line, Intracellular Space (PMID 33269408)
- Adenosine Triphosphate inhibits the reaction [Raloxifene Hydrochloride results in decreased cellular metabolic process], in MCF-7 Cells (PMID 25537862)
- [Bosentan results in decreased cellular metabolic process] which results in decreased abundance of Adenosine Triphosphate, in Hepatocytes, Spheroids, Cellular (PMID 34681664)
- [Cyclosporine results in decreased cellular metabolic process] which results in decreased abundance of Adenosine Triphosphate, in Hepatocytes, Spheroids, Cellular (PMID 34681664)
- [Estradiol affects cellular metabolic process] which results in increased abundance of Adenosine Triphosphate, in Prostate, Epithelial Cells, Spheroids, Cellular (PMID 34719554)
- [Lipopolysaccharides co-treated with Adenosine Triphosphate] promotes the reaction [Nicotine results in increased cellular metabolic process], in Lung, Cell Line, Tumor (PMID 35131329)
- [Lipopolysaccharides co-treated with Adenosine Triphosphate] promotes the reaction [Nicotine results in increased cellular metabolic process], in A549 Cells (PMID 35131329)
- [Lipopolysaccharides co-treated with Adenosine Triphosphate] results in decreased cellular metabolic process, in THP-1 Cells, Macrophages (PMID 34217685)
- [Lipopolysaccharides co-treated with Adenosine Triphosphate] results in increased cellular metabolic process, in A549 Cells (PMID 35131329)
- [Lipopolysaccharides co-treated with Adenosine Triphosphate] results in increased cellular metabolic process, in Lung, Cell Line, Tumor (PMID 35131329)
- Luteolin inhibits the reaction [[Lipopolysaccharides co-treated with Adenosine Triphosphate] results in decreased cellular metabolic process], in THP-1 Cells, Macrophages (PMID 34217685)
- [macitentan results in increased cellular metabolic process] which results in increased abundance of Adenosine Triphosphate, in Hepatocytes, Spheroids, Cellular (PMID 34681664)
